Flutriafol: biotransformation pathway (enviPath, EAWAG-SOIL)

The route and rate of aerobic degradation of flutriafol was investigated in a laboratory study in six soils, using either [14C]-triazole or [14C]-carbinol labelled material. The rate of degradation was determined in 3 additional soils using unlabelled flutriafol. The studies were in general performed at 20°C and 40% MWHC. Very little degradation of flutriafol occurred during the incubation phase of up to 252 days. The maximum quantified level of two unidentified metabolites was 4% in total after 126 days incubation in two soils (from triazole-labelled compound). Mineralisation to CO2 was low, reaching up to 3.6% and 2.6% AR in a loamy sand soil for triazole and carbinol labelled flutriafol, respectively. The unextraced residues also were at low levels accounting up to 8.6% and 2.8% (loamy sand), for triazole and carbinol labelled flutriafol. However, the relatively harsh extraction methods (reflux, soxhlet) may somewhat overestimate the levels extracted compared to that which is available to soil organisms and plants (and may subsequently lead to an overestimate of the DT50 values calculated). At a lower soil moisture the degradation rate was slower and and the evolved CO2 and unextracted residues reached lower levels. The data from the nine soils were subjected by the Notifier to non-linear regression of first order kinetics using the Solver function within Microsoft Excel (2002). The DT50 values for flutriafol at 20°C and 40% MWHC and different application rates (corresponding to 100 - 1000 g a.s./ha) ranged from 672 to 3492 days (geometric mean of 1587 days and median 1820 days). However, since the figures were extrapolations far beyond the duration of the study (maximum 365 days) they are subject to considerable quantitative uncertainty.